Sarma2012 - Interaction topologies of MAPK cascade (M4_K1_USEQ) (BioModels MODEL1204280004)

Publication: PMID 22748295

Sarma2012 - Interaction topologies of MAPK cascade (M4_K1_USEQ)
The paper presents the various interaction topologies between the kinases and phosphatases of MAPK cascade. They are represented as M1, M2, M3 and M4. The kinases of the cascades are MKKK, MKK and MK, and Phos1, Phos2 and Phos3 are phosphatases of the system. All three kinases in a M1 type network have specific phosphatases Phos1, Phos2 and Phos3 for the dephosphorylation process. In a M2 type system, kinases MKKK and MKK are dephosphorylated by Phos1 and MK is dephosphorylated by Phos2. The architecture of system like M3 is such that MKKK gets dephosphorylated by Phos1, whereas Phos2 dephosphorylates both MKK and MK. Finally, the MAPK cascade exhibiting more complex design of interaction such as M4 is such that MKKK and MKK are dephosphorylated by Phos1 whereas MKK and MK are dephosphorylated by Phos2. In addition, as it is plausible that the kinases can sequester their respective phosphatases by binding to them, this is considered in the design of the systems (PSEQ-sequestrated system; USEQ-Unsequestrated system). The robustness of different interaction designs of the systems is checked, considering both MichaelisMenten type kinetics (K1) and elementary mass action kinetics (K2). In the living systems, the MAPK cascade transmit both short and long duration signals where short duration signals trigger proliferation and long duration signals trigger cell differentiation. These signal variants are considered to interpret the systems behaviour. It is also tested how the robustness and signal response behaviour of K2 models are affected when K2 assumes quasi steady state (QSS). The combinations of the above variants resulted in 40 models (MODEL1204280001-40). All these 40 models are available from BioModels Database .
Models that correspond to type M4 with mass-action kinetics K2, in four condition 1) USEQ [ MODEL1204280020 - M4_K2_USEQ], 2) PSEQ [ MODEL1204280024 - M4_K2_PSEQ], 3) QSS_USEQ [ MODEL1204280036 - M4_K2_QSS_USEQ] and 4) QSS_PSEQ [ MODEL1204280040 - M4_K2_QSS_PSEQ] are available from the curated branch. The remaining 36 models can be accessed from the non-curated branch.
This model [ MODEL1204280004 - M4_K1_USEQ] correspond to type M4 with MichaelisMenton type kinetics K1, in USEQ (Unsequestrated ) condition. This model can accessed from the non-curated branch of BioModels Database .
This model is described in the article:
Different designs of kinase-phosphatase interactions and phosphatase sequestration shapes the robustness and signal flow in the MAPK cascade.
Sarma U, Ghosh I.
BMC Syst Biol. 2012 Jul 2;6(1):82.
Abstract:
ABSTRACT:
BACKGROUND: The three layer mitogen activated protein kinase (MAPK) signaling cascade exhibits different designs of interactions between its kinases and phosphatases. While the sequential interactions between the three kinases of the cascade are tightly preserved, the phosphatases of the cascade, such as MKP3 and PP2A, exhibit relatively diverse interactions with their substrate kinases. Additionally, the kinases of the MAPK cascade can also sequester their phosphatases. Thus, each topologically distinct interaction design of kinases and phosphatases could exhibit unique signal processing characteristics, and the presence of phosphatase sequestration may lead to further fine tuning of the propagated signal. RESULTS:
We have built four models of the MAPK cascade, each model with identical kinase-kinase interactions but unique kinases-phosphatases interactions. Our simulations unravelled that MAPK cascade's robustness to external perturbations is a function of nature of interaction between its kinases and phosphatases. The cascade's output robustness was enhanced when phosphatases were sequestrated by their target kinases. We uncovered a novel implicit/hidden negative feedback loop from the phosphatase MKP3 to its upstream kinase Raf-1, in a cascade resembling the B cell MAPK cascade. Notably, strength of the feedback loop was reciprocal to the strength of phosphatases' sequestration and stronger sequestration abolished the feedback loop completely. An experimental method to verify the presence of the feedback loop is also proposed. We further showed, when the models were activated by transient signal, memory (total time taken by the cascade output to reach its unstimulated level after removal of signal) of a cascade was determined by the specific designs of interaction among its kinases and phosphatases. CONCLUSIONS:
Differences in interaction designs among the kinases and phosphatases can differentially shape the robustness and signal response behaviour of the MAPK cascade and phosphatase sequestration dramatically enhances the robustness to perturbations in each of the cascade. An implicit negative feedback loop was uncovered from our analysis and we found that strength of the negative feedback loop is reciprocally related to the strength of phosphatase sequestration. Duration of output phosphorylation in response to a transient signal was also found to be determined by the individual cascade's kinase-phosphatase interaction design.

Compartments: compartment (size 1); No Name (size 1)

Species
- MKKK: symbol species_1; in compartment; initial 300
- MKKK_P: symbol species_2; in compartment; initial 0
- MKK: symbol species_3; in compartment; initial 1200
- MKK_P: symbol species_4; in compartment; initial 0
- MKK_PP: symbol species_5; in compartment; initial 0
- MK: symbol species_6; in compartment; initial 1200
- MK_P: symbol species_7; in compartment; initial 0
- MK_PP: symbol species_8; in compartment; initial 0
- P1: symbol species_9; in compartment; initial 100
- P2: symbol species_10; in compartment; initial 200
- Sig: symbol species_11; in compartment; initial 10

Reactions
1. 1: MKKK => MKKK_P
   modifiers: Sig (raises the rate), MKKK
   rate = compartment_1 * function_1(species_1, parameter_1, k1, species_11)
   with k1 = 0.2
2. 2: MKKK_P => MKKK
   modifiers: MKKK, P1 (raises the rate), MKK_PP (lowers the rate), MKK_P (lowers the rate), MKK, MKKK_P
   rate = compartment_1 * function_2(species_2, species_1, species_9, species_5, species_4, species_3, parameter_11, parameter_2, parameter_5, parameter_6, k2a)
   with k2a = 0.01
3. 3: MKK => MKK_P
   modifiers: MKKK_P (raises the rate), MKK_P, MKK
   rate = compartment_1 * function_3(k3, species_2, species_3, parameter_3, species_4, parameter_4)
   with k3 = 0.1
4. 4: MKK_P => MKK_PP
   modifiers: MKKK_P (raises the rate), MKK (lowers the rate), MKK_P
   rate = compartment_1 * function_4(k4, species_2, species_4, parameter_4, species_3, parameter_3)
   with k4 = 0.1
5. 5: MKK_PP => MKK_P
   modifiers: MKK_P, MK_P (lowers the rate), MK_PP (lowers the rate), P1 (raises the rate), MKK, MK, MKKK, MKKK_P (lowers the rate), P2 (raises the rate), MKK_PP
   rate = compartment_1 * function_5(species_5, species_4, species_7, species_8, species_9, species_3, species_6, k5a, parameter_5, species_1, species_2, k5b, species_10, parameter_13, parameter_6, parameter_11, parameter_2, parameter_14, parameter_12, parameter_10, parameter_9)
   with k5a = 0.1, k5b = 0.1
6. 6: MKK_P => MKK
   modifiers: P1 (raises the rate), MKK_PP (lowers the rate), MK_P (lowers the rate), MK_PP (lowers the rate), MKK, MK, MKKK, MKKK_P (lowers the rate), P2 (raises the rate), MKK_P
   rate = compartment_1 * function_6(species_9, species_4, species_5, species_7, species_8, species_3, species_6, k6a, parameter_6, species_1, species_2, species_10, parameter_14, parameter_2, parameter_11, parameter_5, k6b, parameter_13, parameter_12, parameter_10, parameter_9)
   with k6a = 0.1, k6b = 0.1
7. 7: MK => MK_P
   modifiers: MKK_PP (raises the rate), MK_P, MK
   rate = compartment_1 * function_7(k7, species_5, species_6, parameter_7, species_7, parameter_8)
   with k7 = 0.1
8. 8: MK_P => MK_PP
   modifiers: MKK_PP (raises the rate), MK (lowers the rate), MK_P
   rate = compartment_1 * function_8(k7, species_5, species_7, parameter_8, species_6, parameter_7)
   with k7 = 0.1
9. 9: MK_PP => MK_P
   modifiers: MKK_PP (lowers the rate), MKK_P (lowers the rate), MK_P, MKK, MK, P2 (raises the rate), MK_PP
   rate = compartment_1 * function_9(species_8, species_5, species_4, species_7, species_3, species_6, species_10, parameter_9, parameter_13, parameter_14, parameter_12, parameter_10, k9b)
   with k9b = 0.1
10. 10: MK_P => MK
   modifiers: MKK_PP (lowers the rate), MKK_P (lowers the rate), MK_PP (lowers the rate), MKK, MK, P2 (raises the rate), MK_P
   rate = compartment_1 * function_10(species_7, species_5, species_4, species_8, species_3, species_6, species_10, parameter_10, parameter_13, parameter_14, parameter_12, parameter_9, k10b)
   with k10b = 0.1

Functions
- function_10(MK_P, MKK_PP, MKK_P, MK_PP, MKK, MK, P2, K10b, K5b, K6b, Kse2, K9b, k10b) = k10b * P2 * MK_P / K10b / (1 + MKK_PP / K5b + MKK_P / K6b + MKK / Kse2 + MK / Kse2 + MK_P / K10b + MK_PP / K9b)
- function_6(P1, MKK_P, MKK_PP, MK_P, MK_PP, MKK, MK, k6a, K6a, MKKK, MKKK_P, P2, K6b, K2a, Kse1, K5a, k6b, K5b, Kse2, K10b, K9b) = k6a * P1 * MKK_P / K6a / (1 + MKKK_P / K2a + MKKK / Kse1 + MKK_PP / K5a + MKK_P / K6a + MKK / Kse1) + k6b * P2 * MKK_P / K6b / (1 + MKK_PP / K5b + MKK_P / K6b + MKK / Kse2 + MK / Kse2 + MK_P / K10b + MK_PP / K9b)
- function_1(MKKK, K1, k1, Sig) = k1 * Sig * MKKK / (K1 + MKKK)
- function_3(k3, MKKK_P, MKK, K3, MKK_P, K4) = k3 * MKKK_P * MKK / K3 / (1 + MKK / K3 + MKK_P / K4)
- function_4(k4, MKKK_P, MKK_P, K4, MKK, K3) = k4 * MKKK_P * MKK_P / K4 / (1 + MKK / K3 + MKK_P / K4)
- function_5(MKK_PP, MKK_P, MK_P, MK_PP, P1, MKK, MK, k5a, K5a, MKKK, MKKK_P, k5b, P2, K5b, K6a, Kse1, K2a, K6b, Kse2, K10b, K9b) = k5a * P1 * MKK_PP / K5a / (1 + MKKK_P / K2a + MKKK / Kse1 + MKK_PP / K5a + MKK_P / K6a + MKK / Kse1) + k5b * P2 * MKK_PP / K5b / (1 + MKK_PP / K5b + MKK_P / K6b + MKK / Kse2 + MK / Kse2 + MK_P / K10b + MK_PP / K9b)
- function_2(MKKK_P, MKKK, P1, MKK_PP, MKK_P, MKK, Kse1, K2a, K5a, K6a, k2a) = k2a * MKKK_P * P1 / K2a / (1 + MKKK_P / K2a + MKKK / Kse1 + MKK_PP / K5a + MKK_P / K6a + MKK / Kse1)
- function_7(k7, MKK_PP, MK, K7, MK_P, K8) = k7 * MKK_PP * MK / K7 / (1 + MK / K7 + MK_P / K8)
- function_9(MK_PP, MKK_PP, MKK_P, MK_P, MKK, MK, P2, K9b, K5b, K6b, Kse2, K10b, k9b) = k9b * P2 * MK_PP / K9b / (1 + MKK_PP / K5b + MKK_P / K6b + MKK / Kse2 + MK / Kse2 + MK_P / K10b + MK_PP / K9b)
- function_8(k7, MKK_PP, MK_P, K8, MK, K7) = k7 * MKK_PP * MK_P / K8 / (1 + MK / K7 + MK_P / K8)

Parameters
parameter_1 (K1) = 30; parameter_2 (K2a) = 30; parameter_3 (K3) = 30; parameter_4 (K4) = 30; parameter_5 (K5a) = 30; parameter_6 (K6a) = 30; parameter_7 (K7) = 30; parameter_8 (K8) = 30; parameter_9 (K9b) = 30; parameter_10 (K10b) = 30; parameter_11 (Kse1) = 3e+51; parameter_12 (Kse2) = 3e+51
parameter_13 (K5b) = 30; parameter_14 (K6b) = 30